MNXR174224: Glucosaminyl 3-O-sulfotransferase 3

Reaction: adenosine 3',5'-bisphosphate (MNXM1103458) + HEPARIN-GLUCOSAMINE-3-O-SULFATE (MNXM526228) = 3'-phosphoadenylyl sulfate (MNXM1104555) + HEPARIN-GLUCOSAMINE (MNXM526227)
Not balanced or not checked.
Compounds:
- adenosine 3',5'-bisphosphate (MNXM1103458; chebi:58343), C10H11N5O10P2, charge -4, SMILES NC1=NC=NC2=C1N=CN2[C@@H]1O[C@H](COP(=O)([O-])[O-])[C@@H](OP(=O)([O-])[O-])[C@H]1O
- HEPARIN-GLUCOSAMINE-3-O-SULFATE (MNXM526228; seedM:cpd27211), C62H93N4O64S4*3, charge -4, SMILES [*][NH2+][C@@H](CO[C@@H]1OC[C@@H](O[C@@H]2O[C@H](CO)[C@H](O)[C@H](O[C@@H]3O[C@H](CO)[C@H](O)[C@H](O[C@@H]4O[C@H](C(=O)[O-])[C@@H](O[C@H]5O[C@H](CO)[C@@H](O[C@H]6O[C@@H](C(=O)[O-])[C@@H](O[C@H]7O[C@H](CO)[C@@H](O[C@H]8O[C@H](C(=O)[O-])[C@@H](O[C@H]9O[C@H](CO)[C@@H](O[C@H]%10O[C@@H](C(=O)[O-])[C@@H](O[*])[C@H](OS(=O)(=O)[O-])[C@H]%10O)[C@H](O)[C@H]9[NH3+])[C@H](O)[C@H]8O)[C@H](OS(=O)(=O)[O-])[C@H]7[NH3+])[C@H](OS(=O)(=O)[O-])[C@H]6O)[C@H](OS(=O)(=O)[O-])[C@H]5[NH3+])[C@H](O)[C@H]4O)[C@H]3O)[C@H]2O)[C@H](O)[C@H]1O)C([*])=O
- 3'-phosphoadenylyl sulfate (MNXM1104555; chebi:58339), C10H11N5O13P2S, charge -4, SMILES NC1=NC=NC2=C1N=CN2[C@@H]1O[C@H](COP(=O)([O-])OS(=O)(=O)[O-])[C@@H](OP(=O)([O-])[O-])[C@H]1O
- HEPARIN-GLUCOSAMINE (MNXM526227; seedM:cpd27210), C62H97N4O52*3, charge 0, SMILES [*][NH2+][C@@H](CO[C@@H]1OC[C@@H](O[C@@H]2O[C@H](CO)[C@H](O)[C@H](O[C@@H]3O[C@H](CO)[C@H](O)[C@H](O[C@@H]4O[C@H](C(=O)[O-])[C@@H](O[C@H]5O[C@H](CO)[C@@H](O[C@H]6O[C@@H](C(=O)[O-])[C@@H](O[C@H]7O[C@H](CO)[C@@H](O[C@H]8O[C@H](C(=O)[O-])[C@@H](O[C@H]9O[C@H](CO)[C@@H](O[C@H]%10O[C@@H](C(=O)[O-])[C@@H](O[*])[C@H](O)[C@H]%10O)[C@H](O)[C@H]9[NH3+])[C@H](O)[C@H]8O)[C@H](O)[C@H]7[NH3+])[C@H](O)[C@H]6O)[C@H](O)[C@H]5[NH3+])[C@H](O)[C@H]4O)[C@H]3O)[C@H]2O)[C@H](O)[C@H]1O)C([*])=O
EC numbers: 2.8.2.30 ([heparan sulfate]-glucosamine 3-sulfotransferase 3)

The same reaction in each source database:
- ModelSEED rxn17736 (Glucosaminyl 3-O-sulfotransferase 3; 2.8.2.30-RXN.c; 3'-phosphoadenylyl-sulfate:[heparan sulfate]-glucosamine 3-sulfotransferase; 3-OST-3; Heparan sulfate D-glucosaminyl 3-O-sulfotransferase 3; [heparan sulfate]-glucosamine 3-sulfotransferase 3): 3-phosphoadenylylsulfate + HEPARIN-GLUCOSAMINE = Adenosine 3-5-bisphosphate + H+ + HEPARIN-GLUCOSAMINE-3-O-SULFATE
- ModelSEED rxn17737 (Glucosaminyl 3-O-sulfotransferase 3; 2.8.2.30-RXN.g; 3'-phosphoadenylyl-sulfate:[heparan sulfate]-glucosamine 3-sulfotransferase; 3-OST-3; Heparan sulfate D-glucosaminyl 3-O-sulfotransferase 3; [heparan sulfate]-glucosamine 3-sulfotransferase 3): 3-phosphoadenylylsulfate + HEPARIN-GLUCOSAMINE = Adenosine 3-5-bisphosphate + H+ + HEPARIN-GLUCOSAMINE-3-O-SULFATE
